Organism: Homo sapiens
Source: CORUM
Purification: x-ray crystallography
Reference: PMID 24121232

Subunits (3):
- CNOT1 (CCR4-NOT transcription complex subunit 1): CCR4-NOT transcription complex subunit 1
- CNOT2 (CCR4-NOT transcription complex subunit 2): CCR4-NOT transcription complex subunit 2
- CNOT3 (CCR4-NOT transcription complex subunit 3): CCR4-NOT transcription complex subunit 3

Complex: CNOT1-CNOT2-CNOT3 complex
Functions: regulation of DNA-templated transcription; miRNA-mediated post-transcriptional gene silencing; regulation of post-translational protein modification
